# TERB2
Organism: Homo sapiens

Complexes listed under this subunit:
1. TERB1, TERB2 [PDB; PDB:6j07]
2. TTM complex: MAJIN, TERB1, TERB2 [SIGNOR]
3. MAJIN x2, TERB2 x2 [PDB; PDB:6gny, PDB:6j08, PDB:6gnx]